L-galactonate degradation

Organism: Escherichia coli K-12 MG1655
Source: EcoCyc 27.1

Steps:
1. aldehydo-L-galactonate + NAD+ => H+ + D-tagaturonate + NADH (EC 1.1.1.414; RXN0-5229)
   enzyme: L-galactonate oxidoreductase, encoded by lgoD (b4358); cofactors: Zn2+; Km aldehydo-L-galactonate 19500 µM; kcat aldehydo-L-galactonate 0.51 /s; evidence: computational, experimental, PMID 17088549, 24861318. Note: The reaction equilibrium is predicted to be 0.019 at pH 8, i.e. favoring the reduction of D-tagaturonate [PMID 24861318].

Genes (1): lgoD

Identifier: PWY0-1306
Pathway class: Aldonic Acid Degradation
Linked pathways: D-tagaturonate -> D-galacturonate degradation I; aldehydo-L-galactonate -> galactonate:H+ symporter
Evidence: experimental
References: PMID 381020

Summary:
E. coli K-12 is able to utilize L-galactonate as a sole source of carbon and energy [PMID 381020]. The initial step in the pathway involves conversion of L-galactonate to D-tagaturonate by the inducible L-galactonate oxidoreductase [PMID 381020, 17088549, 24861318]. Subsequent reactions are those involved in D-galacturonate degradation to generate 2-keto-3-deoxy-6-phospho-gluconate, which enters the Entner-Doudoroff shunt [PMID 381020].
